Pathway figure: An overview of mechanotransduction pathways
Paper: Mechanobiological Dynamics‐Inspired Mechanomodulatory Biomaterials. Letao Yang, et al. Adv Sci (Weinh). 2026 Jan;13(4). PMC12822483, F2
Text mining of the figure suggests these Homo sapiens genes: LATS2, LATS1, MST1

Caption: An overview of mechanotransduction pathways. The diagram illustrates how mechanical cues—such as extracellular matrix stiffness, shear stress, and tensile strain—are sensed by cells and transduced into biochemical signals. Key mechanosensors include integrins, stretch‐activated ion channels (e.g., Piezo1), and cell–cell adhesion complexes (e.g., cadherins). These inputs are transmitted via the cytoskeleton and focal adhesion complexes to intracellular signaling pathways, including RhoA/ROCK, FAK/Src, MAPK, and the YAP/TAZ‐mediated Hippo pathway. Signal integration at the nucleus leads to changes in gene expression that regulate cellular responses, such as migration, proliferation, differentiation, and apoptosis. This scheme emphasizes the coordinated interplay between mechanical stimuli and cellular signaling machinery
